piwil2 (ZFIN:ZDB-GENE-060526-345)
GO-CAM causal activity model. Organism: Danio rerio.

Annotated activities:
- piwil2 acts causally upstream of or within positive regulation of gene expression [PMID 20814180]
- piwil2 acts causally upstream of or within negative regulation of SMAD protein signal transduction [PMID 20007318]
- piwil2 has piRNA binding [PMID 21743441]
- piwil2 has protein binding; input smad4a [PMID 20007318]
Other statements:
- piwil2 (located in P granule) [PMID 17418787]
- piwil2 (located in nucleus) [PMID 20007318]